A compound

[Properties]
Formula: C4H8O2
Exact mass: 88.0524
Mol weight: 88.11

[Reactions]
ATP + this compound <=> ADP + 2-Methylpropanoyl phosphate (R04002, EC 2.7.2.14)
2-Hydroxy-6-oxo-7-methylocta-2,4-dienoate + H2O <=> this compound + 2-Hydroxy-2,4-pentadienoate (R05364, EC 3.7.1.-)

[Pathways]
Metabolic pathways (map01100)
Microbial metabolism in diverse environments (map01120)
Degradation of aromatic compounds (map01220)
Protein digestion and absorption (map04974)

[Modules]
Cumate degradation, p-cumate => 2-oxopent-4-enoate + this compound (M00539)

[Classification]
Lipids > FA  Fatty acyls > FA01 Fatty Acids and Conjugates > FA0102 Branched fatty acids

Name of this compound: 2-Methylpropanoate
KEGG compound C02632
Also called: 2-Methylpropanoic acid; Isobutyric acid; Isobutanoate; Dimethylacetic acid; Isobutyrate

[Cross-references]
CAS: 79-31-2
PubChem: 5612
ChEBI: 16135
LIPIDMAPS: LMFA01020071
KNApSAcK: C00029462
PDB-CCD: ALQ[PDBj]
J-GLOBAL: J3.840G
